Curated chemical-gene interactions, Comparative Toxicogenomics Database
Organism: organism not stated

The compound binds to protein:
- KDR (PMID 23062100)

The compound results in decreased activity of protein:
- KDR (PMID 23062100)

The compound results in decreased phosphorylation of protein:
- LRRK2 (PMID 23062100)

Interactions in context:
- the compound inhibits the reaction [Adenosine Triphosphate binds to KDR protein] (PMID 23062100)
- [the compound inhibits the reaction [Adenosine Triphosphate binds to KDR protein]] promotes the reaction [the compound binds to KDR protein] (PMID 23062100)

Effects on cell and tissue processes:
- the compound inhibits the reaction [VEGFA protein results in increased angiogenesis] (PMID 23062100)
- the compound results in decreased cell population proliferation, in Cell Line, Tumor (PMID 23062100)

Compound: 3-(4-dimethylaminobenzylidene)-1,3-dihydroindol-2-one (MeSH C549541)
